Methanogenesis from CO(2) in Methanolobus tindarius

Class: One-carbon metabolism

Sub-pathway: methyl-coenzyme M from 5,10-methylene-5,6,7,8-tetrahydromethanopterin
Step 1 of 2: 5,10-methylenetetrahydromethanopterin reductase, gene mer, UniProt Q9UXP0, EC 1.5.98.2
  5-methyl-5,6,7,8-tetrahydromethanopterin + oxidized coenzyme F420-(gamma-L-Glu)(n) + H(+) = 5,10-methylenetetrahydromethanopterin + reduced coenzyme F420-(gamma-L-Glu)(n) [RHEA:21144]
  Location: Cytoplasm
  Function: Catalyzes the reversible reduction of methylene-H(4)MPT to methyl-H(4)MPT.
  Evidence for the pathway: by sequence model
